Reaction: diphosphate (MNXM11) + beta-acoradiene (MNXM22501) = (2E,6E)-farnesyl diphosphate (MNXM1363833)
Mass and charge balanced.
Compounds:
- diphosphate (MNXM11; chebi:33019), HO7P2, charge -3, SMILES [H]OP(=O)([O-])OP(=O)([O-])[O-]
- beta-acoradiene (MNXM22501; metacycM:CPD-8240), C15H24, charge 0, SMILES C=C(C)C1CC[C@@H](C)C12CC=C(C)CC2
- (2E,6E)-farnesyl diphosphate (MNXM1363833; chebi:175763), C15H25O7P2, charge -3, SMILES CC(C)=CCC/C(C)=C/CC/C(C)=C/COP(=O)([O-])OP(=O)([O-])[O-]

The same reaction in each source database:
- MetaCyc: (2E,6E)-farnesyl diphosphate => beta-acoradiene + diphosphate
- ModelSEED: Farnesyldiphosphate = PPi + H+ + beta-acoradiene

Names: RXN-8423.c
EC numbers: 4.2.3; 4.2.3.-
Source identifiers: MetaCyc RXN-8423, ModelSEED rxn24914
MetaNetX MNXR122321
